Adenosine
Cavia porcellus, Comparative Toxicogenomics Database, MeSH D000241

Adenosine results in increased activity of protein:
- ADORA1, ADORA2A (PMID 16793905)
